Network of differentially expressed genes in the cell cycle control pathway in sorted R1/R2 Eklf−/− E13.5 fetal liver cells
Failure of Terminal Erythroid Differentiation in EKLF-Deficient Mice Is Associated with Cell Cycle Perturbation and Reduced Expression of E2F2  . Andre M. Pilon, et al. Mol Cell Biol. 2008 Dec;28(24):7394-7401. PMC2593440, F3

Network of differentially expressed genes in the cell cycle control pathway in sorted R1/R2 Eklf−/− E13.5 fetal liver cells. IPA was performed on microarray data comparing R1 and R2 mRNA isolated from wild-type and Eklf−/− E13.5 fetal liver cells. Using 3,199 differentially expressed genes as the focus gene set, the highest-scoring pathway was cell cycle and DNA replication (score = 27; scores >3 indicate a significant chance that a biologically relevant network has been identified). Red nodes indicate upregulation in Eklf−/− cells; green nodes indicate downregulation in Eklf−/− cells. Arrows and lines denote interactions between specific genes within the network. A, activation; E, expression regulation; P, phosphorylation; PP, protein-protein interaction; PD, protein-DNA interaction; PR, protein-RNA interaction; RB, regulation of binding; L, proteolysis.

Text mining of the figure suggests these Homo sapiens genes: COL2A1, TOB2, CNOT7, PPP1R2, IGFBP7, APP, CCNH, CDK4, CAMKK2, CDK6, GTF2H4, PPP1CC, GTF2H1, RBL2, ID2, PFAS, DHFR, RBL1, GRK6, ETV3, NDN, E2F2, BUB3, MAD2L1, PARP2, GABPB1, E2F7, PARP1, RYBP, ASAH1
